phosphatidylethanolamine phospholipase C
EC 3.1.4.62
Class: Hydrolases > Acting on ester bonds > Phosphoric-diester hydrolases
Systematic name: phosphatidylethanolamine ethanolaminephosphohydrolase
Also called: phosphatidylethanolamine-specific phospholipase C; PE-PLC; SMSr; SAMD8 (gene name); SMS1 (gene name)

Reaction
a phosphatidylethanolamine + H2O = a 1,2-diacyl-sn-glycerol + O-phosphoethanolamine

Reactions in KEGG
Phosphatidylethanolamine + H2O <=> 1,2-Diacyl-sn-glycerol + Ethanolamine phosphate (R02052)

Substrates
phosphatidylethanolamine; H2O

Products
1,2-diacyl-sn-glycerol; O-phosphoethanolamine

Pathways
Glycerophospholipid metabolism (map00564)
Biosynthesis of secondary metabolites (map01110)

Comment
This activity, which is similar to that of EC 3.1.4.3, phospholipase C, has been characterized from mammalian cells [1-4]. Multiple enzymes have been shown to catalyse this activity, including human sphingomyelin synthase-related protein (SMSr, gene name; SAMD8) [6-8] and sphingomyelin synthase 1 (SMS1, gene name; SGMS1) [9] (cf. EC 2.7.8.27, sphingomyelin synthase). Minor activity was also observed by sphingomyelin synthase 2 (SMS2, gene name; SGMS2) [10].

Orthologs
sphingomyelin synthase / ceramide phosphoethanolamine synthase / phosphatidylethanolamine phospholipase C (SGMS, K04714): human SGMS2, SGMS1
ceramide phosphoethanolamine synthase / phosphatidylethanolamine phospholipase C (SAMD8, K22697): human SAMD8

History
EC 3.1.4.62 created 2024, modified 2025

References
Hafez MM and Costlow ME. Phosphatidylethanolamine turnover is an early event in the response of NB2 lymphoma cells to prolactin. Exp Cell Res 184:37-43 (1989) PMID:2507337
Kiss Z and Anderson WB. ATP stimulates the hydrolysis of phosphatidylethanolamine in NIH 3T3 cells. Potentiating effects of guanosine triphosphates and sphingosine. J Biol Chem 265:7345-50 (1990) PMID:2185245
Kiss Z et al. Ethanol potentiates the stimulatory effects of phorbol ester, sphingosine and 4-hydroxynonenal on the hydrolysis of phosphatidylethanolamine in NIH 3T3 cells. Eur J Biochem 197:785-90 (1991) PMID:2029907
Kiss Z. The long-term combined stimulatory effects of ethanol and phorbol ester on phosphatidylethanolamine hydrolysis are mediated by a phospholipase C and prevented by overexpressed alpha-protein kinase C in fibroblasts. Eur J Biochem 209:467-73 (1992) PMID:1327780
Kiss Z and Tomono M. Compound D609 inhibits phorbol ester-stimulated phospholipase D activity and phospholipase C-mediated phosphatidylethanolamine hydrolysis. Biochim Biophys Acta 1259:105-8 (1995) PMID:7492608
Murakami C and Sakane F. Sphingomyelin synthase-related protein generates diacylglycerol via the hydrolysis of glycerophospholipids in the absence of ceramide. J Biol Chem 296:100454 (2021) PMID:33621517
Chiang YP et al. Sphingomyelin synthase related protein is a mammalian phosphatidylethanolamine phospholipase C. Biochim Biophys Acta Mol Cell Biol Lipids 1866:159017 (2021) PMID:34332077
Hu K et al. Cryo-EM structure of human sphingomyelin synthase and its mechanistic implications for sphingomyelin synthesis. Nat Struct Mol Biol 31:884-895 (2024) PMID:38388831
Suzuki R et al. Human sphingomyelin synthase 1 generates diacylglycerol in the presence and absence of ceramide via multiple enzymatic activities. FEBS Lett 597:2672-2686 (2023) PMID:37715942
Murakami C et al. Multiple activities of sphingomyelin synthase 2 generate saturated fatty acid- and/or monounsaturated fatty acid-containing diacylglycerol. J Biol Chem 300:107960 (2024) PMID:39510177
